Ganoderma lucidum polysaccharides in the mangement of diabetes and its complications
Mechanism of Ganoderma lucidum polysaccharides in the mangement of diabetes and its complications. Yu Xin, et al. Front Pharmacol. 2026 May 01;17(NA). PMC13176262, F3

GLP improves diabetes through a multi-target anti-inflammatory pathway
